Pathway figure: MT1-MMP expression in first trimester trophoblasts is stimulated by insulin, IGF1 and IGF2 by different signalling pathways
Paper: Insulin and the IGF system in the human placenta of normal and diabetic pregnancies. Ursula Hiden, et al. J Anat. 2009 Jul;215(1):60-68. PMC2714639, Fig. 6
Possible Homo sapiens genes, matched automatically to the figure's text: IGF1, IGF2, IGF1R

Caption: MT1-MMP expression in first trimester trophoblasts is stimulated by insulin, IGF1 and IGF2 by different signalling pathways. Insulin signals via the two isoforms of the insulin receptor, i.e. IR 11+ and IR 11−. IGF1 binds to the IGF1R, whereas IGF2 binds to IGF1R as well as to IR 11−. The pathways activated by the receptor tyrosine kinases ultimately inducing MT1-MMP transcription differ. Insulin receptor signalling is inhibited by Wortmannin, which blocks the PI3K/PKB pathway. In contrast, IGF1R signalling is abolished by U0126, an inhibitor of the MEK/ERK1/2 pathway. The IGF2-induced up-regulation of MT1-MMP is inhibited by both compounds ().
